3-mercaptopropanoic acid (cpd24831) in ModelSEED biochemistry

formula C3H5O2S, charge -1, mass 106.0; SMILES O=C([O-])CCS; InChIKey DKIDEFUBRARXTE-UHFFFAOYSA-M

Synonyms: 3-mercaptopropanoate; 3-mercaptopropionate; 3-sulfanylpropanoate; 3-thiopropanoic acid; 3-thiopropionic acid; beta-thiopropionic acid

MetaCyc CPD-7673; ChEBI 86386

Formed in:
- H+ + 3-Methylthiopropionate + MtsB-Proteins <=> 3-mercaptopropanoic acid + Methylated-MtsB-Proteins (rxn24640, EC 2.1.1.251)
- 3-Methylthiopropionate + THF-GLU-N <=> 3-mercaptopropanoic acid (rxn42711)
- H+ + 3-Methylthiopropionate + MtsB-Proteins <=> 3-mercaptopropanoic acid (rxn43485)
- H2O + 3,3'-thiodipropanoate <=> Hydracrylic acid + 3-mercaptopropanoic acid (rxn44337)
Consumed in:
- 5-Methyltetrahydrofolate + 3-mercaptopropanoic acid => Tetrahydrofolate + 3-Methylthiopropionate (rxn25796)
- NAD + 2 3-mercaptopropanoic acid <=> NADH + H+ + 3,3'-disulfanediyldipropannoate (rxn40984)
- O2 + 3-mercaptopropanoic acid => H+ + 3-sulfinopropanoate (rxn46795)